# Troponin, fast skeletal muscle

Organism: Homo sapiens

## Subunits
Troponin C, skeletal muscle (TNNC2, UniProt P02585). Troponin is the central regulatory protein of striated muscle contraction. Tn consists of three components:Tn-I which is the inhibitor of actomyosin ATPase, Tn-T which contains the binding site for tropomyosin and Tn-C. The binding of calcium to Tn-C abolishes the inhibitory action of Tn on actin filaments
Troponin I, fast skeletal muscle (TNNI2, UniProt P48788). Troponin I is the inhibitory subunit of troponin, the thin filament regulatory complex which confers calcium-sensitivity to striated muscle actomyosin ATPase activity
Troponin T, fast skeletal muscle (TNNT3, UniProt P45378). Troponin T is the tropomyosin-binding subunit of troponin, the thin filament regulatory complex which confers calcium-sensitivity to striated muscle actomyosin ATPase activity